MNXR148491: UDP-sugar sugarphosphohydrolase

Reaction: UMP + alpha-D-Aldose 1-phosphate = a UDP-monosaccharide + H2O
Not balanced or not checked.
Compounds:
- UMP (MNXM1104823; chebi:57865), C9H11N2O9P, charge -2, SMILES O=C1C=CN([C@@H]2O[C@H](COP(=O)([O-])[O-])[C@@H](O)[C@H]2O)C(=O)N1
- alpha-D-Aldose 1-phosphate (MNXM733629; keggC:C00991)
- a UDP-monosaccharide (MNXM5982; chebi:140359), C9H11N2O12P2*, charge -2, SMILES [*]OP(=O)([O-])OP(=O)([O-])OC[C@H]1O[C@@H](N2C=CC(=O)NC2=O)[C@H](O)[C@@H]1O
- H2O (WATER; mnx:WATER), H2O, charge 0, SMILES [H]O[H]
EC numbers: 3.6.1.45 (UDP-sugar diphosphatase)

The same reaction in each source database:
- KEGG R03986 (UDP-sugar sugarphosphohydrolase): UDP-sugar + H2O <=> UMP + alpha-D-Aldose 1-phosphate
